Relations of Homo sapiens pyruvic oxime in HumanCyc, through Pathway Commons
The pairs below are inferred automatically from reactions and complexes. Any citations are for those, not for the pair itself.

pyruvic oxime is produced from hydroxylamine; pyruvate.